Olfr1287 (MGI:MGI:3031121)
Organism: Mus musculus
Type: Gene Ontology causal activity model

Annotated activities:
- Or4k41 acts causally upstream of or within G protein-coupled receptor signaling pathway [PMID 14611657]
- Or4k41 acts causally upstream of or within sensory perception of smell [PMID 14611657]
- Or4k41 has olfactory receptor activity [PMID 14611657]
Other statements:
- Or4k41 (located in membrane) [PMID 14611657]